# hsa-miR-3605-5p

Organism: Homo sapiens
Source: miRTarBase
Content: experimentally tested microRNA to target interactions; genes are those of the organism named

Weak evidence from HITS-CLIP, PMID 19536157 (1):
CAMK4

Weak evidence from HITS-CLIP, PMID 22927820 (1):
TMEM186

Weak evidence from HITS-CLIP, PMID 23313552 (2):
TPM1, GET4

Weak evidence from HITS-CLIP, PMID 23706177 (1):
COX6B1

Weak evidence from HITS-CLIP, PMID 23824327 (4):
- PLEKHA6 (pleckstrin homology domain containing A6)
- PHETA2 (PH domain containing endocytic trafficking adaptor 2)
- LHX4 (LIM homeobox 4)
- POLA2 (DNA polymerase alpha 2, accessory subunit)

Weak evidence from HITS-CLIP, PMID 27418678 (1):
- ADAM12 (ADAM metallopeptidase domain 12)

Weak evidence from PAR-CLIP, HITS-CLIP, PMID 21572407 (1):
- MIS18BP1 (MIS18 binding protein 1)

Weak evidence from PAR-CLIP, PMID 20371350 (7):
- CALU (calumenin)
- GPRC5C (G protein-coupled receptor class C group 5 member C)
- KLK10 (kallikrein related peptidase 10)
- PEG10 (paternally expressed 10)
- PPP2R2A (protein phosphatase 2 regulatory subunit Balpha)
- ZBTB37 (zinc finger and BTB domain containing 37)
- ZNF322P1 (zinc finger protein 322 pseudogene 1)

Weak evidence from PAR-CLIP, PMID 21572407 (1):
- C8orf33 (chromosome 8 open reading frame 33)

Weak evidence from PAR-CLIP, PMID 22012620 (5):
- CSNK2A1 (casein kinase 2 alpha 1)
- CYGB (cytoglobin)
- GPR180 (G protein-coupled receptor 180)
- MED13 (mediator complex subunit 13)
- SENP3 (SUMO specific peptidase 3)

Weak evidence from PAR-CLIP, PMID 22100165 (8):
KDM6A, SLC25A43, ATP5F1C, SYNCRIP, SLCO4C1, ZNF554, AIRIM, LUC7L3

Weak evidence from PAR-CLIP, PMID 22291592 (1):
SLC23A1

Weak evidence from PAR-CLIP, PMID 23446348 (9):
- TMED7 (transmembrane p24 trafficking protein 7)
- FAM241A (family with sequence similarity 241 member A)
- CDKN1B (cyclin dependent kinase inhibitor 1B)
- ZNF117 (zinc finger protein 117)
- GINS4 (GINS complex subunit 4)
- HACD2 (3-hydroxyacyl-CoA dehydratase 2)
- SHISA9 (shisa family member 9)
- RAB32 (RAB32, member RAS oncogene family)
- GDI1 (GDP dissociation inhibitor 1)

Weak evidence from PAR-CLIP, PMID 23592263 (41):
- MAPK1 (mitogen-activated protein kinase 1)
- SOD2 (superoxide dismutase 2)
- TOMM20 (translocase of outer mitochondrial membrane 20)
- KIF5A (kinesin family member 5A)
- NUAK2 (NUAK family kinase 2)
- ANK1 (ankyrin 1)
- MRAS (muscle RAS oncogene homolog)
- TTC14 (tetratricopeptide repeat domain 14)
- GPR137C (G protein-coupled receptor 137C)
- TWIST1 (twist family bHLH transcription factor 1)
- EPHA2 (EPH receptor A2)
- NUCB2 (nucleobindin 2)
- HAPSTR1 (HUWE1 associated protein modifying stress responses)
- TXLNA (taxilin alpha)
- ANKRD50 (ankyrin repeat domain 50)
- GRAP2 (GRB2 related adaptor protein 2)
- CYP51A1 (cytochrome P450 family 51 subfamily A member 1)
- ALDH3B1 (aldehyde dehydrogenase 3 family member B1)
- MRPL12 (mitochondrial ribosomal protein L12)
- TSR1 (TSR1 ribosome maturation factor)
- MTMR10 (myotubularin related protein 10)
- KCND3 (potassium voltage-gated channel subfamily D member 3)
- DNAJC10 (DnaJ heat shock protein family (Hsp40) member C10)
- TNFRSF10D (TNF receptor superfamily member 10d)
- PIN1 (peptidylprolyl cis/trans isomerase, NIMA-interacting 1)
- ADAR (adenosine deaminase RNA specific)
- PDPR (pyruvate dehydrogenase phosphatase regulatory subunit)
- TTLL12 (tubulin tyrosine ligase like 12)
- POC1A (POC1 centriolar protein A)
- POTED (POTE ankyrin domain family member D)
- MPDU1 (mannose-P-dolichol utilization defect 1)
- ZNF426 (zinc finger protein 426)
- ILRUN (inflammation and lipid regulator with UBA-like and NBR1-like domains)
- DDT (D-dopachrome tautomerase)
- PPP2R5E (protein phosphatase 2 regulatory subunit B'epsilon)
- MRPL18 (mitochondrial ribosomal protein L18)
- DYRK3 (dual specificity tyrosine phosphorylation regulated kinase 3)
- TNFRSF10B (TNF receptor superfamily member 10b)
- METTL1 (methyltransferase 1, tRNA methylguanosine)
- DDX3X (DEAD-box helicase 3 X-linked)
- TOR1B (torsin family 1 member B)

Weak evidence from PAR-CLIP, PMID 23708386 (1):
PLEKHA3

Weak evidence from PAR-CLIP, PMID 24398324 (1):
- KCTD5 (potassium channel tetramerization domain containing 5)

Weak evidence from PAR-CLIP, PMID 26701625 (15):
ADGRE5, BCL2L1, BLTP2, COL1A1, IER3, KLHDC10, KLHL36, LASP1, NGFR, NTSR1, POLE3, POTEG, POTEM, UBL5, ZSCAN25

Weak evidence from PAR-CLIP, PMID 27292025 (8):
APOBEC4 GAPVD1 IFITM3 LDLR MORF4L2 NBPF11 TERT YPEL2
